Pathway: Microbial metabolism in diverse environments (part 9 of 14)
KEGG reference pathway map01120

## Further reactions
Pyridoxine <=> Pyridoxal. Reaction R01711: Pyridoxine + Oxygen <=> Pyridoxal + Hydrogen peroxide [EC 1.1.3.12, 1.4.3.5]. Catalysed by pyridoxamine 5'-phosphate oxidase (pdxH, PNPO, K00275); pyridoxine 4-oxidase (pno, K18607); pyridoxal 5'-phosphate synthase / NAD(P)H-hydrate epimerase (PPOX, K23998).
Pyridoxamine <=> Pyridoxal. Reaction R01712: Pyridoxamine + Pyruvate <=> Pyridoxal + L-Alanine [EC 2.6.1.30]. Catalysed by pyridoxamine---pyruvate transaminase (ppaT, K18608).
Pyridoxamine <=> Pyridoxal. Reaction R01713: Pyridoxamine + Oxaloacetate <=> Pyridoxal + L-Aspartate [EC 2.6.1.31]. Enzyme: pyridoxamine---oxaloacetate transaminase.
L-Homoserine <=> O-Phospho-L-homoserine. Reaction R01771: ATP + L-Homoserine <=> ADP + O-Phospho-L-homoserine [EC 2.7.1.39]. Catalysed by homoserine kinase (thrB, K00872); phosphoserine / homoserine phosphotransferase (thrH, K02203); homoserine kinase type II (thrB2, K02204).
O-Phospho-L-homoserine <=> L-Threonine. Reaction R01466: O-Phospho-L-homoserine + H2O <=> L-Threonine + Orthophosphate [EC 4.2.3.1]. Catalysed by threonine synthase (thrC, K01733).
L-Threonine <=> Glycine. Reaction R00751: L-Threonine <=> Glycine + Acetaldehyde [EC 4.1.2.48, 4.1.2.5]. Catalysed by threonine aldolase (ltaE, THA, K01620).
L-Homoserine <=> L-Aspartate 4-semialdehyde. Reaction R01773: L-Homoserine + NAD+ <=> L-Aspartate 4-semialdehyde + NADH + H+ [EC 1.1.1.3]. Catalysed by homoserine dehydrogenase (hom, K00003); bifunctional aspartokinase / homoserine dehydrogenase 1 (thrA, K12524); bifunctional aspartokinase / homoserine dehydrogenase 2 (metL, K12525).
L-Homoserine <=> L-Aspartate 4-semialdehyde. Reaction R01775: L-Homoserine + NADP+ <=> L-Aspartate 4-semialdehyde + NADPH + H+ [EC 1.1.1.3]. Catalysed by homoserine dehydrogenase (hom, K00003); bifunctional aspartokinase / homoserine dehydrogenase 1 (thrA, K12524); bifunctional aspartokinase / homoserine dehydrogenase 2 (metL, K12525).
L-Homoserine <=> O-Succinyl-L-homoserine. Reaction R01777: Succinyl-CoA + L-Homoserine <=> CoA + O-Succinyl-L-homoserine [EC 2.3.1.46]. Catalysed by homoserine O-acetyltransferase/O-succinyltransferase (metX, K00641); homoserine O-succinyltransferase/O-acetyltransferase (metA, K00651).
Testosterone <=> Androstenedione. Reaction R01836: Testosterone + NAD+ <=> Androstenedione + NADH + H+ [EC 1.1.1.239, 1.1.1.51]. Catalysed by 3(or 17)beta-hydroxysteroid dehydrogenase (K05296).
Androstenedione <=> Androsta-1,4-diene-3,17-dione. Reaction R09884: Androstenedione + Acceptor <=> Androsta-1,4-diene-3,17-dione + Reduced acceptor [EC 1.3.99.4]. Catalysed by 3-oxosteroid 1-dehydrogenase (kstD, K05898).
Androsta-1,4-diene-3,17-dione <=> 9alpha-Hydroxyandrosta-1,4-diene-3,17-dione. Reaction R09860: Androsta-1,4-diene-3,17-dione + 2 Reduced ferredoxin + 2 H+ + Oxygen <=> 9alpha-Hydroxyandrosta-1,4-diene-3,17-dione + 2 Oxidized ferredoxin + H2O [EC 1.14.15.30]. Catalysed by 3-ketosteroid 9alpha-monooxygenase subunit A (kshA, K15982); 3-ketosteroid 9alpha-monooxygenase subunit B (kshB, K15983).
Reaction R09885: 9alpha-Hydroxyandrosta-1,4-diene-3,17-dione <=> 3-Hydroxy-9,10-secoandrosta-1,3,5(10)-triene-9,17-dione. Non-enzymatic.
3-Hydroxy-9,10-secoandrosta-1,3,5(10)-triene-9,17-dione <=> 3,4-Dihydroxy-9,10-secoandrosta-1,3,5(10)-triene-9,17-dione. Reaction R09819: 3-Hydroxy-9,10-secoandrosta-1,3,5(10)-triene-9,17-dione + Reduced FMN + Oxygen <=> 3,4-Dihydroxy-9,10-secoandrosta-1,3,5(10)-triene-9,17-dione + FMN + H2O [EC 1.14.14.12]. Catalysed by 3-hydroxy-9,10-secoandrosta-1,3,5(10)-triene-9,17-dione monooxygenase (hsaA, K16047).
3,4-Dihydroxy-9,10-secoandrosta-1,3,5(10)-triene-9,17-dione <=> 3-Hydroxy-5,9,17-trioxo-4,5:9,10-disecoandrosta-1(10),2-dien-4-oate. Reaction R04597: 3,4-Dihydroxy-9,10-secoandrosta-1,3,5(10)-triene-9,17-dione + Oxygen <=> 3-Hydroxy-5,9,17-trioxo-4,5:9,10-disecoandrosta-1(10),2-dien-4-oate [EC 1.13.11.25]. Catalysed by 3,4-dihydroxy-9,10-secoandrosta-1,3,5(10)-triene-9,17-dione 4,5-dioxygenase (hsaC, K16049).
Links 3-Hydroxy-5,9,17-trioxo-4,5:9,10-disecoandrosta-1(10),2-dien-4-oate and 3-[(3aS,4S,7aS)-7a-Methyl-1,5-dioxo-octahydro-1H-inden-4-yl]propanoate. Reaction R09883: 3-Hydroxy-5,9,17-trioxo-4,5:9,10-disecoandrosta-1(10),2-dien-4-oate + H2O <=> 3-[(3aS,4S,7aS)-7a-Methyl-1,5-dioxo-octahydro-1H-inden-4-yl]propanoate + (2Z,4Z)-2-Hydroxyhexa-2,4-dienoate [EC 3.7.1.17]. Catalysed by 4,5:9,10-diseco-3-hydroxy-5,9,17-trioxoandrosta-1(10),2-diene-4-oate hydrolase (hsaD, K16050).
3-[(3aS,4S,7aS)-7a-Methyl-1,5-dioxo-octahydro-1H-inden-4-yl]propanoate <=> 3-[(3aS,4S,7aS)-7a-Methyl-1,5-dioxo-octahydro-1H-inden-4-yl]propanoyl-CoA. Reaction R10769: ATP + 3-[(3aS,4S,7aS)-7a-Methyl-1,5-dioxo-octahydro-1H-inden-4-yl]propanoate + CoA <=> AMP + Diphosphate + 3-[(3aS,4S,7aS)-7a-Methyl-1,5-dioxo-octahydro-1H-inden-4-yl]propanoyl-CoA [EC 6.2.1.41]. Catalysed by HIP---CoA ligase (fadD3, K18687).
Reaction R13475: 3-[(3aS,4S,7aS)-7a-Methyl-1,5-dioxo-octahydro-1H-inden-4-yl]propanoyl-CoA <=> 3-[(3aS,4S,5R,7aS)-5-Hydroxy-7a-methyl-1-oxooctahydro-1H-inden-4-yl]propanoyl-CoA [EC 1.1.-.-]. Catalysed by hydroxylacyl dehydrogenase (scdG, IpdF, K28220).
Testosterone <=> Androstenedione. Reaction R01838: Testosterone + NADP+ <=> Androstenedione + NADPH + H+ [EC 1.1.1.51, 1.1.1.64]. Catalysed by 3(or 17)beta-hydroxysteroid dehydrogenase (K05296).
Trithionate <=> Thiosulfate. Reaction R01930: Trithionate + H2O <=> Thiosulfate + Sulfate [EC 3.12.1.1]. Enzyme: trithionate hydrolase.
Pectin <=> Pectate. Reaction R02362: Pectin + n H2O <=> n Methanol + Pectate [EC 3.1.1.11]. Catalysed by pectinesterase (K01051).
Pectate <=> Digalacturonate. Reaction R02360: Pectate + H2O <=> Digalacturonate + Pectate [EC 3.2.1.15, 3.2.1.82]. Catalysed by polygalacturonase (K01184).
Digalacturonate <=> D-Galacturonate. Reaction R07413: Digalacturonate + H2O <=> 2 D-Galacturonate [EC 3.2.1.67]. Catalysed by galacturan 1,4-alpha-galacturonidase (K01213); galacturan 1,4-alpha-galacturonidase (lplD, K22933).
Pectate <=> 4-(4-Deoxy-alpha-D-gluc-4-enuronosyl)-D-galacturonate. Reaction R02361: Pectate <=> 4-(4-Deoxy-alpha-D-gluc-4-enuronosyl)-D-galacturonate + Pectate [EC 4.2.2.2, 4.2.2.9]. Catalysed by pectate lyase (pel, K01728); pectate disaccharide-lyase (pelW, K01731); pectate lyase C (pelC, K19551); pectate lyase (PLY, K22539); pectate disaccharide-lyase (pelX, K22994).
4-(4-Deoxy-alpha-D-gluc-4-enuronosyl)-D-galacturonate <=> 5-Dehydro-4-deoxy-D-glucuronate. Reaction R04382: 4-(4-Deoxy-alpha-D-gluc-4-enuronosyl)-D-galacturonate <=> 2 5-Dehydro-4-deoxy-D-glucuronate [EC 4.2.2.6]. Catalysed by oligogalacturonide lyase (ogl, K01730).
Reaction R02437: L-Rhamnose <=> L-Rhamnulose [EC 5.3.1.14]. Catalysed by L-rhamnose isomerase (rhaA, K01813); L-rhamnose isomerase / sugar isomerase (rhaA, K01820).
L-Rhamnulose <=> L-Rhamnulose 1-phosphate. Reaction R03014: ATP + L-Rhamnulose <=> ADP + L-Rhamnulose 1-phosphate [EC 2.7.1.5]. Catalysed by rhamnulokinase (rhaB, K00848).
L-Rhamnulose 1-phosphate <=> (S)-Lactaldehyde + Glycerone phosphate. Reaction R02263: L-Rhamnulose 1-phosphate <=> Glycerone phosphate + (S)-Lactaldehyde [EC 4.1.2.19]. Catalysed by rhamnulose-1-phosphate aldolase (rhaD, K01629).
(S)-Lactaldehyde <=> (S)-Lactate. Reaction R01446: (S)-Lactaldehyde + NAD+ + H2O <=> (S)-Lactate + NADH + H+ [EC 1.2.1.22]. Catalysed by lactaldehyde dehydrogenase / glycolaldehyde dehydrogenase (aldA, K07248); lactaldehyde dehydrogenase (K19266).
(S)-Lactate <=> Pyruvate. Reaction R00703: (S)-Lactate + NAD+ <=> Pyruvate + NADH + H+ [EC 1.1.1.27]. Catalysed by L-lactate dehydrogenase (LDH, ldh, K00016).
(S)-Lactate <=> (S)-Malate. Reaction R11074: (S)-Malate <=> (S)-Lactate + CO2 [EC 4.1.1.101]. Catalysed by malolactic enzyme (mleA, mleS, K22212).
Reaction R02438: L-Rhamnose <=> L-Rhamnofuranose.
L-Rhamnofuranose <=> L-Rhamnono-1,4-lactone. Reaction R03942: L-Rhamnofuranose + NAD+ <=> L-Rhamnono-1,4-lactone + NADH + H+ [EC 1.1.1.173]. Catalysed by L-rhamnose 1-dehydrogenase (LRA1, K18337).
L-Rhamnono-1,4-lactone <=> L-Rhamnonate. Reaction R03772: L-Rhamnono-1,4-lactone + H2O <=> L-Rhamnonate [EC 3.1.1.65]. Catalysed by L-rhamnono-1,4-lactonase (LRA2, K18338).
L-Rhamnonate <=> 2-Dehydro-3-deoxy-L-rhamnonate. Reaction R03774: L-Rhamnonate <=> 2-Dehydro-3-deoxy-L-rhamnonate + H2O [EC 4.2.1.90]. Catalysed by L-rhamnonate dehydratase (LRA3, rhmD, K12661).
2-Dehydro-3-deoxy-L-rhamnonate <=> (S)-Lactaldehyde. Reaction R02261: 2-Dehydro-3-deoxy-L-rhamnonate <=> (S)-Lactaldehyde + Pyruvate [EC 4.1.2.53]. Catalysed by 2-dehydro-3-deoxy-L-rhamnonate aldolase (rhmA, K12660); 2-keto-3-deoxy-L-rhamnonate aldolase (LRA4, K18339).
2-Dehydro-3-deoxy-L-rhamnonate <=> 2,4-Diketo-3-deoxy-L-fuconate. Reaction R11339: 2-Dehydro-3-deoxy-L-rhamnonate + NAD+ <=> 2,4-Diketo-3-deoxy-L-fuconate + NADH + H+ [EC 1.1.1.401]. Catalysed by 2-dehydro-3-deoxy-L-rhamnonate dehydrogenase (NAD+) (lra5, K21883).
2,4-Diketo-3-deoxy-L-fuconate <=> (S)-Lactate. Reaction R10691: 2,4-Diketo-3-deoxy-L-fuconate + H2O <=> (S)-Lactate + Pyruvate [EC 3.7.1.26]. Catalysed by 2,4-didehydro-3-deoxy-L-rhamnonate hydrolase (lra6, K18336).
D-Mannonate <=> D-Fructuronate. Reaction R02454: D-Mannonate + NAD+ <=> D-Fructuronate + NADH + H+ [EC 1.1.1.57]. Catalysed by fructuronate reductase (uxuB, K00040).
(S)-Limonene <=> (-)-trans-Carveol. Reaction R02468: (S)-Limonene + Oxygen + [Reduced NADPH---hemoprotein reductase] <=> (-)-trans-Carveol + [Oxidized NADPH---hemoprotein reductase] + H2O [EC 1.14.14.51]. Catalysed by (S)-limonene 6-monooxygenase (CYP71D18, K07381); limonene hydroxylase (K14732).
(-)-trans-Carveol <=> (-)-Carvone. Reaction R03114: (-)-trans-Carveol + NADP+ <=> (-)-Carvone + NADPH + H+ [EC 1.1.1.243]. Catalysed by (-)-trans-carveol dehydrogenase (K14730); limonene hydroxylase (K14732).
Links (-)-Carvone and (1R,4R)-Dihydrocarvone. Reaction R06373: (-)-Carvone + Reduced acceptor <=> (1R,4R)-Dihydrocarvone + Acceptor [EC 1.3.99.25]. Enzyme: carvone reductase.
Links (1R,4R)-Dihydrocarvone and (4R,7R)-4-Isopropenyl-7-methyl-2-oxo-oxepanone. Reaction R06386: (1R,4R)-Dihydrocarvone + NADPH + Oxygen + H+ <=> (4R,7R)-4-Isopropenyl-7-methyl-2-oxo-oxepanone + NADP+ + H2O [EC 1.14.13.105]. Enzyme: monocyclic monoterpene ketone monooxygenase.
(4R,7R)-4-Isopropenyl-7-methyl-2-oxo-oxepanone <=> (3R)-6-Hydroxy-3-isopropenyl-heptanoate. Reaction R06390: (4R,7R)-4-Isopropenyl-7-methyl-2-oxo-oxepanone + H2O <=> (3R)-6-Hydroxy-3-isopropenyl-heptanoate [EC 3.1.1.83]. Catalysed by epsilon-lactone hydrolase (mlhB, chnC, K14731).
Reaction R06394: (3R)-6-Hydroxy-3-isopropenyl-heptanoate <=> (3R)-3-Isopropenyl-6-oxoheptanoate.
Links (3R)-3-Isopropenyl-6-oxoheptanoate and (3R)-3-Isopropenyl-6-oxoheptanoyl-CoA. Reaction R06396: (3R)-3-Isopropenyl-6-oxoheptanoate + CoA + ATP <=> (3R)-3-Isopropenyl-6-oxoheptanoyl-CoA + H2O + ADP + Orthophosphate [EC 6.2.1.-].
Links (3R)-3-Isopropenyl-6-oxoheptanoate and (3R)-3-Isopropenyl-6-oxoheptanoyl-CoA. Reaction R06515: (3R)-3-Isopropenyl-6-oxoheptanoate + CoA + ATP <=> (3R)-3-Isopropenyl-6-oxoheptanoyl-CoA + H2O + AMP + Diphosphate [EC 6.2.1.-].
Trimethylamine N-oxide <=> Dimethylamine. Reaction R02512: Trimethylamine N-oxide <=> Dimethylamine + Formaldehyde [EC 4.1.2.32]. Catalysed by trimethylamine-oxide aldolase (tdm, K28979).
4-Hydroxyphenylacetate <=> Homogentisate. Reaction R02514: 4-Hydroxyphenylacetate + Oxygen + NADH + H+ <=> Homogentisate + NAD+ + H2O [EC 1.14.13.18]. Enzyme: 4-hydroxyphenylacetate 1-monooxygenase.
4-Hydroxyphenylacetate <=> Homogentisate. Reaction R02516: 4-Hydroxyphenylacetate + Oxygen + NADPH + H+ <=> Homogentisate + NADP+ + H2O [EC 1.14.13.18]. Enzyme: 4-hydroxyphenylacetate 1-monooxygenase.
3-Hydroxyphenylacetate <=> Homogentisate. Reaction R02517: 3-Hydroxyphenylacetate + Oxygen + NADPH + H+ <=> Homogentisate + NADP+ + H2O [EC 1.14.13.63]. Catalysed by 3-hydroxyphenylacetate 6-hydroxylase (PHACB, CYP504B1, K10438).
Trimethylamine N-oxide <=> Trimethylamine. Reaction R02560: Trimethylamine + 2 Ferricytochrome c + H2O <=> Trimethylamine N-oxide + 2 Ferrocytochrome c + 2 H+ [EC 1.7.2.3]. Catalysed by trimethylamine-N-oxide reductase (cytochrome c) (torA, K07811); trimethylamine-N-oxide reductase (cytochrome c) (torZ, K07812).
Cyclohexylsulfamate <=> Cyclohexylamine. Reaction R02564: Cyclohexylsulfamate + H2O <=> Cyclohexylamine + Sulfate [EC 3.10.1.2]. Enzyme: cyclamate sulfohydrolase.
Cyclohexylamine <=> Cyclohexanone. Reaction R02233: Cyclohexylamine + Oxygen + H2O <=> Cyclohexanone + Hydrogen peroxide + Ammonia [EC 1.4.3.12]. Enzyme: cyclohexylamine oxidase.
Cyclohexanone <=> Cyclohexanol. Reaction R02229: Cyclohexanone + NADH + H+ <=> Cyclohexanol + NAD+ [EC 1.1.1.163, 1.1.1.245]. Enzyme: cyclopentanol dehydrogenase.
Cyclohexanone <=> epsilon-Caprolactone. Reaction R02231: Cyclohexanone + Oxygen + NADPH + H+ <=> epsilon-Caprolactone + NADP+ + H2O [EC 1.14.13.22]. Catalysed by cyclohexanone monooxygenase (chnB, K03379).
epsilon-Caprolactone <=> 6-Hydroxyhexanoic acid. Reaction R03751: epsilon-Caprolactone + H2O <=> 6-Hydroxyhexanoic acid [EC 3.1.1.17, 3.1.1.83]. Catalysed by gluconolactonase (gnl, RGN, K01053); epsilon-lactone hydrolase (mlhB, chnC, K14731).
6-Hydroxyhexanoic acid <=> Adipate semialdehyde. Reaction R05231: 6-Hydroxyhexanoic acid + NADP+ <=> Adipate semialdehyde + NADPH + H+ [EC 1.1.1.2]. Catalysed by alcohol dehydrogenase (NADP+) (AKR1A1, adh, K00002).
6-Hydroxyhexanoic acid <=> Adipate semialdehyde. Reaction R05283: 6-Hydroxyhexanoic acid + NAD+ <=> Adipate semialdehyde + NADH + H+ [EC 1.1.1.258]. Enzyme: 6-hydroxyhexanoate dehydrogenase.
4-Hydroxyphenylacetate <=> 3,4-Dihydroxyphenylacetate. Reaction R02698: 4-Hydroxyphenylacetate + Oxygen + NADH + H+ <=> 3,4-Dihydroxyphenylacetate + NAD+ + H2O [EC 1.14.14.9]. Catalysed by 4-hydroxyphenylacetate 3-monooxygenase (hpaB, K00483); flavin reductase (NADH) (hpaC, K00484); anthranilate 3-monooxygenase (FAD) / 4-hydroxyphenylacetate 3-monooxygenase (K16901); FAD reductase [NAD(P)H] (K16902); 4-hydroxyphenylacetate 3-monooxygenase (C2-hpah, K23492).
N-Succinyl-LL-2,6-diaminoheptanedioate <=> LL-2,6-Diaminoheptanedioate. Reaction R02734: N-Succinyl-LL-2,6-diaminoheptanedioate + H2O <=> Succinate + LL-2,6-Diaminoheptanedioate [EC 3.5.1.18]. Catalysed by succinyl-diaminopimelate desuccinylase (dapE, K01439).
Reaction R02735: LL-2,6-Diaminoheptanedioate <=> meso-2,6-Diaminoheptanedioate [EC 5.1.1.7]. Catalysed by diaminopimelate epimerase (dapF, K01778).
meso-2,6-Diaminoheptanedioate <=> L-Lysine. Reaction R00451: meso-2,6-Diaminoheptanedioate <=> L-Lysine + CO2 [EC 4.1.1.20]. Catalysed by diaminopimelate decarboxylase (lysA, K01586); bifunctional diaminopimelate decarboxylase / aspartate kinase (lysAC, K12526).
Vanillyl alcohol <=> 4-Hydroxy-3-methoxy-benzaldehyde. Reaction R02877: Vanillyl alcohol + Oxygen <=> 4-Hydroxy-3-methoxy-benzaldehyde + Hydrogen peroxide [EC 1.1.3.38]. Enzyme: vanillyl-alcohol oxidase.
4-Hydroxy-3-methoxy-benzaldehyde <=> Vanillate. Reaction R05699: 4-Hydroxy-3-methoxy-benzaldehyde + NAD+ + H2O <=> Vanillate + NADH + H+ [EC 1.2.1.67]. Catalysed by vanillin dehydrogenase (vdh, K21802).
Vanillate <=> 3,4-Dihydroxybenzoate. Reaction R05274: Vanillate + Oxygen + NADH + H+ <=> 3,4-Dihydroxybenzoate + NAD+ + H2O + Formaldehyde [EC 1.14.13.82]. Catalysed by vanillate monooxygenase (vanA, K03862); vanillate monooxygenase ferredoxin subunit (vanB, K03863).
Vanillate <=> 3,4-Dihydroxybenzoate. Reaction R07668: Vanillate + Cob(I)alamin <=> 3,4-Dihydroxybenzoate + Methylcobalamin [EC 2.1.1.382, 2.1.1.-]. Catalysed by methoxylated aromatic compound---corrinoid protein Co-methyltransferase (mtvB, mtoB, K25916).
Vanillate <=> 5-Carboxyvanillic acid. Reaction R09278: 5-Carboxyvanillic acid <=> Vanillate + CO2. Catalysed by 5-carboxyvanillate decarboxylase (ligW, K15063).
5-Carboxyvanillic acid <=> 4-[2-(5-Carboxy-2-hydroxy-3-methoxyphenyl)-2-oxoethylidene]-2-hydroxy-2-pentenedioate. Reaction R09277: 4-[2-(5-Carboxy-2-hydroxy-3-methoxyphenyl)-2-oxoethylidene]-2-hydroxy-2-pentenedioate + H2O <=> 5-Carboxyvanillic acid + 4-Methylene-2-oxoglutarate. Catalysed by OH-DDVA meta-cleavage compound hydrolase (ligY, K15062).
Vanillate <=> 3,4-Dihydroxybenzoate. Reaction R10136: Vanillate + Tetrahydrofolate <=> 3,4-Dihydroxybenzoate + 5-Methyltetrahydrofolate [EC 2.1.1.341]. Catalysed by vanillate/3-O-methylgallate O-demethylase (ligM, K15066).
Oxamate + Carbamoyl phosphate <=> Oxalureate. Reaction R02937: Carbamoyl phosphate + Oxamate <=> Orthophosphate + Oxalureate [EC 2.1.3.5]. Catalysed by oxamate carbamoyltransferase (hpxY, K22601); oxamate carbamoyltransferase subunit AllF (allF, fdrA, K02381); oxamate carbamoyltransferase subunit AllG (allG, K28794); oxamate carbamoyltransferase subunit AllH (allH, K28795).
Lactoyl-CoA <=> Propenoyl-CoA. Reaction R02963: Lactoyl-CoA <=> Propenoyl-CoA + H2O [EC 4.2.1.54]. Catalysed by lactoyl-CoA dehydratase subunit alpha (lcdA, K20626); lactoyl-CoA dehydratase subunit beta (lcdB, K20627).
4-Nitrophenyl phosphate <=> 4-Nitrophenol. Reaction R03024: 4-Nitrophenyl phosphate + H2O <=> 4-Nitrophenol + Orthophosphate [EC 3.1.3.1, 3.1.3.2, 3.1.3.41]. Catalysed by 4-nitrophenyl phosphatase (K01101).
Reaction R03163: L-Fucose <=> L-Fuculose [EC 5.3.1.25, 5.3.1.3]. Catalysed by L-fucose/D-arabinose isomerase (fucI, K01818).
L-Fuculose <=> L-Fuculose 1-phosphate. Reaction R03241: ATP + L-Fuculose <=> ADP + L-Fuculose 1-phosphate [EC 2.7.1.51]. Catalysed by L-fuculokinase (fucK, K00879).
L-Fuculose 1-phosphate <=> (S)-Lactaldehyde + Glycerone phosphate. Reaction R02262: L-Fuculose 1-phosphate <=> Glycerone phosphate + (S)-Lactaldehyde [EC 4.1.2.17]. Catalysed by L-fuculose-phosphate aldolase (fucA, K01628).
D-Fructose <=> D-Fructose 1-phosphate. Reaction R03232: Protein N(pi)-phospho-L-histidine + D-Fructose <=> Protein histidine + D-Fructose 1-phosphate [EC 2.7.1.202]. Catalysed by fructose PTS system EIIA component (fruB, K02768); fructose PTS system EIIB component (fruAb, K02769); fructose PTS system EIIBC or EIIC component (fruA, K02770).
trans-1,2-Cyclohexanediol <=> 2-Hydroxycyclohexan-1-one. Reaction R03279: trans-1,2-Cyclohexanediol + NAD+ <=> 2-Hydroxycyclohexan-1-one + NADH + H+ [EC 1.1.1.174]. Enzyme: cyclohexane-1,2-diol dehydrogenase.
2-Hydroxycyclohexan-1-one <=> Cyclohexane-1,2-dione. Reaction R03278: 2-Hydroxycyclohexan-1-one + NAD+ <=> Cyclohexane-1,2-dione + NADH + H+ [EC 1.1.1.174]. Enzyme: cyclohexane-1,2-diol dehydrogenase.
2-Hydroxycyclohexan-1-one <=> 1-Oxa-2-oxo-3-hydroxycycloheptane. Reaction R06622: NADPH + 2-Hydroxycyclohexan-1-one + H+ + Oxygen <=> NADP+ + 1-Oxa-2-oxo-3-hydroxycycloheptane + H2O [EC 1.14.13.22]. Catalysed by cyclohexanone monooxygenase (chnB, K03379).
Reaction R03307: 2-Carboxy-2,5-dihydro-5-oxofuran-2-acetate <=> 3-Carboxy-cis,cis-muconate [EC 5.5.1.2]. Catalysed by 3-carboxy-cis,cis-muconate cycloisomerase (pcaB, K01857).
Reaction R03308: 3-Carboxy-2,5-dihydro-5-oxofuran-2-acetate <=> 3-Carboxy-cis,cis-muconate [EC 5.5.1.5]. Catalysed by carboxy-cis,cis-muconate cyclase (CMLE, K14334).
1,8-Diazacyclotetradecane-2,9-dione <=> N-(6-Aminohexanoyl)-6-aminohexanoate. Reaction R03448: 1,8-Diazacyclotetradecane-2,9-dione + H2O <=> N-(6-Aminohexanoyl)-6-aminohexanoate [EC 3.5.2.12]. Catalysed by 6-aminohexanoate-cyclic-dimer hydrolase (nylA, K01471).
N-(6-Aminohexanoyl)-6-aminohexanoate <=> 6-Aminohexanoate. Reaction R00059: N-(6-Aminohexanoyl)-6-aminohexanoate + H2O <=> 2 6-Aminohexanoate [EC 3.5.1.46]. Catalysed by 6-aminohexanoate-oligomer exohydrolase (nylB, K01453).
3-Hydroxy-2-methylpyridine-4,5-dicarboxylate <=> 3-Hydroxy-2-methylpyridine-5-carboxylate. Reaction R03461: 3-Hydroxy-2-methylpyridine-4,5-dicarboxylate <=> 3-Hydroxy-2-methylpyridine-5-carboxylate + CO2 [EC 4.1.1.51]. Catalysed by 3-hydroxy-2-methylpyridine-4,5-dicarboxylate 4-decarboxylase (K18613).
3-Hydroxy-2-methylpyridine-5-carboxylate <=> 2-(Acetamidomethylene)succinate. Reaction R03385: 3-Hydroxy-2-methylpyridine-5-carboxylate + Oxygen + NADH + H+ <=> 2-(Acetamidomethylene)succinate + NAD+ [EC 1.14.13.242]. Catalysed by 2-methyl-3-hydroxypyridine 5-carboxylic acid dioxygenase (mhpco, K18071).
2-(Acetamidomethylene)succinate <=> Succinate semialdehyde. Reaction R01649: 2-(Acetamidomethylene)succinate + 2 H2O <=> Acetate + Succinate semialdehyde + Ammonia + CO2 [EC 3.5.1.29]. Catalysed by 2-(acetamidomethylene)succinate hydrolase (K18614).
3-Hydroxy-2-methylpyridine-5-carboxylate <=> 2-(Acetamidomethylene)succinate. Reaction R03386: 3-Hydroxy-2-methylpyridine-5-carboxylate + Oxygen + NADPH + H+ <=> 2-(Acetamidomethylene)succinate + NADP+ [EC 1.14.13.242]. Catalysed by 2-methyl-3-hydroxypyridine 5-carboxylic acid dioxygenase (mhpco, K18071).
2-Carboxy-2,5-dihydro-5-oxofuran-2-acetate <=> 2-Oxo-2,3-dihydrofuran-5-acetate. Reaction R03470: 2-Carboxy-2,5-dihydro-5-oxofuran-2-acetate <=> 2-Oxo-2,3-dihydrofuran-5-acetate + CO2 [EC 4.1.1.44]. Catalysed by 4-carboxymuconolactone decarboxylase (pcaC, K01607); 3-oxoadipate enol-lactonase / 4-carboxymuconolactone decarboxylase (pcaL, K14727).
Butanal <=> 1-Butanol. Reaction R03544: Butanal + NADH + H+ <=> 1-Butanol + NAD+ [EC 1.1.1.-]. Catalysed by butanol dehydrogenase (bdhAB, K00100).
Butanal <=> 1-Butanol. Reaction R03545: Butanal + NADPH + H+ <=> 1-Butanol + NADP+ [EC 1.1.1.-]. Catalysed by butanol dehydrogenase (bdhAB, K00100).
D-Allose <=> D-Allose 6-phosphate. Reaction R03576: ATP + D-Allose <=> ADP + D-Allose 6-phosphate [EC 2.7.1.55]. Catalysed by allose kinase (alsK, K00881).
Reaction R09030: D-Allose 6-phosphate <=> D-Allulose 6-phosphate [EC 5.3.1.6]. Catalysed by ribose 5-phosphate isomerase B (rpiB, K01808).
Reaction R09031: D-Allulose 6-phosphate <=> D-Fructose 6-phosphate [EC 5.1.3.-]. Catalysed by D-allulose-6-phosphate 3-epimerase (alsE, K17195).
Geraniol <=> Geranial. Reaction R03581: Geraniol + NADP+ <=> Geranial + NADPH + H+ [EC 1.1.1.183]. Catalysed by alcohol/geraniol dehydrogenase (NADP+) (ahr, K12957).
Geranial <=> Geranic acid. Reaction R08086: Geranial + NAD+ + H2O <=> Geranic acid + NADH + H+ [EC 1.2.1.86]. Catalysed by geranial dehydrogenase (geoB, K17832).
Links Geranic acid and trans-Geranyl-CoA. Reaction R08097: Geranic acid + CoA <=> trans-Geranyl-CoA + H2O [EC 2.8.3.-].
Reaction R08098: trans-Geranyl-CoA <=> Geranoyl-CoA [EC 5.2.1.-].
Geranoyl-CoA <=> 3-(4-Methylpent-3-en-1-yl)pent-2-enedioyl-CoA. Reaction R03494: ATP + Geranoyl-CoA + HCO3- <=> ADP + Orthophosphate + 3-(4-Methylpent-3-en-1-yl)pent-2-enedioyl-CoA [EC 6.4.1.5]. Catalysed by geranyl-CoA carboxylase alpha subunit (atuF, K13777); geranyl-CoA carboxylase beta subunit (atuC, K13778).
3-(4-Methylpent-3-en-1-yl)pent-2-enedioyl-CoA <=> 3-Hydroxy-3-(4-methylpent-3-en-1-yl)glutaryl-CoA. Reaction R03493: 3-Hydroxy-3-(4-methylpent-3-en-1-yl)glutaryl-CoA <=> 3-(4-Methylpent-3-en-1-yl)pent-2-enedioyl-CoA + H2O [EC 4.2.1.57]. Catalysed by isohexenylglutaconyl-CoA hydratase (atuE, K13779).
3-Hydroxy-3-(4-methylpent-3-en-1-yl)glutaryl-CoA <=> 7-Methyl-3-oxo-6-octenoyl-CoA. Reaction R08090: 3-Hydroxy-3-(4-methylpent-3-en-1-yl)glutaryl-CoA <=> 7-Methyl-3-oxo-6-octenoyl-CoA + Acetate [EC 4.1.3.26, 4.1.3.4]. Catalysed by hydroxymethylglutaryl-CoA lyase (HMGCL, hmgL, K01640).
7-Methyl-3-oxo-6-octenoyl-CoA <=> 5-Methylhex-4-enoyl-CoA + Acetyl-CoA. Reaction R08091: 7-Methyl-3-oxo-6-octenoyl-CoA + CoA <=> 5-Methylhex-4-enoyl-CoA + Acetyl-CoA [EC 2.3.1.16]. Catalysed by acetyl-CoA acyltransferase (fadA, fadI, K00632).
Links 5-Methylhex-4-enoyl-CoA and (2E)-5-Methylhexa-2,4-dienoyl-CoA. Reaction R08092: 5-Methylhex-4-enoyl-CoA + FAD <=> (2E)-5-Methylhexa-2,4-dienoyl-CoA + FADH2 [EC 1.3.99.-].
(2E)-5-Methylhexa-2,4-dienoyl-CoA <=> 3-Hydroxy-5-methylhex-4-enoyl-CoA. Reaction R08093: (2E)-5-Methylhexa-2,4-dienoyl-CoA + H2O <=> 3-Hydroxy-5-methylhex-4-enoyl-CoA [EC 4.2.1.17]. Catalysed by enoyl-CoA hydratase (paaF, echA, K01692); 3-hydroxyacyl-CoA dehydrogenase / enoyl-CoA hydratase / 3-hydroxybutyryl-CoA epimerase (fadJ, K01782); 3-hydroxyacyl-CoA dehydrogenase / enoyl-CoA hydratase / 3-hydroxybutyryl-CoA epimerase / enoyl-CoA isomerase (fadB, K01825).
3-Hydroxy-5-methylhex-4-enoyl-CoA <=> 5-Methyl-3-oxo-4-hexenoyl-CoA. Reaction R08094: 3-Hydroxy-5-methylhex-4-enoyl-CoA + NAD+ <=> 5-Methyl-3-oxo-4-hexenoyl-CoA + NADH + H+ [EC 1.1.1.35]. Catalysed by 3-hydroxyacyl-CoA dehydrogenase (HADH, K00022); 3-hydroxyacyl-CoA dehydrogenase / enoyl-CoA hydratase / 3-hydroxybutyryl-CoA epimerase (fadJ, K01782); 3-hydroxyacyl-CoA dehydrogenase / enoyl-CoA hydratase / 3-hydroxybutyryl-CoA epimerase / enoyl-CoA isomerase (fadB, K01825).
5-Methyl-3-oxo-4-hexenoyl-CoA <=> 3-Methylcrotonyl-CoA. Reaction R08095: 5-Methyl-3-oxo-4-hexenoyl-CoA + CoA <=> 3-Methylcrotonyl-CoA + Acetyl-CoA [EC 2.3.1.16]. Catalysed by acetyl-CoA acyltransferase (fadA, fadI, K00632).
Reaction R03791: (S)-Mandelate <=> (R)-Mandelate [EC 5.1.2.2]. Catalysed by mandelate racemase (mdlA, K01781).
(S)-Mandelate <=> (S)-4-Hydroxymandelate. Reaction R03794: (S)-Mandelate + Tetrahydropteridine + Oxygen <=> (S)-4-Hydroxymandelate + 4a-Hydroxy-5,6,7,8-tetrahydropteridine [EC 1.14.16.6]. Enzyme: mandelate 4-monooxygenase.
(S)-4-Hydroxymandelate <=> 4-Hydroxybenzaldehyde. Reaction R02673: (S)-4-Hydroxymandelate + Oxygen <=> 4-Hydroxybenzaldehyde + Hydrogen peroxide + CO2 [EC 1.1.3.19]. Enzyme: 4-hydroxymandelate oxidase (decarboxylating).
(S)-4-Hydroxymandelate <=> 4-Hydroxyphenylglyoxylate. Reaction R04160: (S)-4-Hydroxymandelate + Acceptor <=> 4-Hydroxyphenylglyoxylate + Reduced acceptor [EC 1.1.99.31]. Catalysed by (S)-mandelate dehydrogenase (mdlB, K15054).
4-Hydroxyphenylglyoxylate <=> 4-Hydroxybenzaldehyde. Reaction R02672: 4-Hydroxyphenylglyoxylate <=> 4-Hydroxybenzaldehyde + CO2 [EC 4.1.1.7]. Catalysed by benzoylformate decarboxylase (mdlC, K01576).
Reaction R04161: (S)-4-Hydroxymandelate <=> (R)-4-Hydroxymandelate [EC 5.1.2.2]. Catalysed by mandelate racemase (mdlA, K01781).
(+)-Camphor <=> (+)-exo-5-Hydroxycamphor. Reaction R03818: Reduced putidaredoxin + (+)-Camphor + Oxygen <=> (+)-exo-5-Hydroxycamphor + Oxidized putidaredoxin + H2O [EC 1.14.15.1]. Catalysed by camphor 5-monooxygenase (camC, CYP101A1, K21569); putidaredoxin---NAD+ reductase (camA, K21570); putidaredoxin (camB, K26398).
(+)-exo-5-Hydroxycamphor <=> (+)-Bornane-2,5-dione. Reaction R10021: (+)-exo-5-Hydroxycamphor + NAD+ <=> (+)-Bornane-2,5-dione + NADH + H+ [EC 1.1.1.327]. Catalysed by 5-exo-hydroxycamphor dehydrogenase (camD, K19649).
(+)-Bornane-2,5-dione <=> 5-Oxo-1,2-campholide. Reaction R04102: (+)-Bornane-2,5-dione + Reduced FMN + Oxygen <=> 5-Oxo-1,2-campholide + FMN + H2O [EC 1.14.14.108]. Catalysed by 2,5-diketocamphane 1,2-monooxygenase (camP, K21731).
Reaction R10022: 5-Oxo-1,2-campholide <=> [(1R)-2,2,3-Trimethyl-5-oxocyclopent-3-enyl]acetate. Non-enzymatic.
Links [(1R)-2,2,3-Trimethyl-5-oxocyclopent-3-enyl]acetate and [(1R)-2,2,3-Trimethyl-5-oxocyclopent-3-enyl]acetyl-CoA. Reaction R10003: [(1R)-2,2,3-Trimethyl-5-oxocyclopent-3-enyl]acetate + ATP + CoA <=> AMP + Diphosphate + [(1R)-2,2,3-Trimethyl-5-oxocyclopent-3-enyl]acetyl-CoA [EC 6.2.1.38]. Enzyme: (2,2,3-trimethyl-5-oxocyclopent-3-enyl)acetyl-CoA synthase.
[(1R)-2,2,3-Trimethyl-5-oxocyclopent-3-enyl]acetyl-CoA <=> [(2R)-3,3,4-Trimethyl-6-oxo-3,6-dihydro-1H-pyran-2-yl]acetyl-CoA. Reaction R10044: [(1R)-2,2,3-Trimethyl-5-oxocyclopent-3-enyl]acetyl-CoA + Oxygen + NADPH + H+ <=> [(2R)-3,3,4-Trimethyl-6-oxo-3,6-dihydro-1H-pyran-2-yl]acetyl-CoA + NADP+ + H2O [EC 1.14.13.160]. Catalysed by (2,2,3-trimethyl-5-oxocyclopent-3-enyl)acetyl-CoA 1,5-monooxygenase (otemo, K21730).
Pentachlorophenol <=> Chloranil. Reaction R03982: Pentachlorophenol + Oxygen + NADPH + H+ <=> Chloranil + Cl- + NADP+ + H2O [EC 1.14.13.50]. Catalysed by pentachlorophenol monooxygenase (pcpB, K03391).
Chloranil <=> Tetrachlorohydroquinone. Reaction R11585: Tetrachlorohydroquinone + NAD+ <=> Chloranil + NADH + H+ [EC 1.1.1.404]. Catalysed by tetrachlorobenzoquinone reductase (pcpD, K21607).
Tetrachlorohydroquinone <=> 2,3,6-Trichlorohydroquinone. Reaction R05402: Tetrachlorohydroquinone + 2 Glutathione <=> 2,3,6-Trichlorohydroquinone + Glutathione disulfide + Hydrochloric acid [EC 1.21.4.5]. Catalysed by tetrachlorohydroquinone reductive dehalogenase (pcpC, K15241).
2,3,6-Trichlorohydroquinone <=> 2,6-Dichlorohydroquinone. Reaction R05403: 2,3,6-Trichlorohydroquinone + 2 Glutathione <=> 2,6-Dichlorohydroquinone + Glutathione disulfide + Hydrochloric acid [EC 1.21.4.5]. Catalysed by tetrachlorohydroquinone reductive dehalogenase (pcpC, K15241).
2,6-Dichlorohydroquinone <=> 2-Chloromaleylacetate. Reaction R05408: 2,6-Dichlorohydroquinone + Oxygen + H2O <=> 2-Chloromaleylacetate + Hydrochloric acid [EC 1.13.11.-]. Catalysed by 2,6-dichloro-p-hydroquinone 1,2-dioxygenase (pcpA, K15242).
2-Chloromaleylacetate <=> 2-Maleylacetate. Reaction R05355: 2-Chloromaleylacetate + NADH <=> 2-Maleylacetate + NAD+ + Cl- [EC 1.3.1.32]. Catalysed by maleylacetate reductase (K00217).
